# (+)-cis,cis-Nepetalactol
KEGG compound C22200
Also called: (4aR,7S,7aS)-4,7-Dimethyl-1,4a,5,6,7,7a-hexahydrocyclopenta[c]pyran-1-ol

[Properties]
* Formula: C10H16O2
* Exact mass: 168.1150
* Mol weight: 168.23

[Reactions]
* (+)-cis,cis-Nepetalactol + NAD+ <=> (+)-cis,cis-Nepetalactone + NADH + H+ (R12483, EC 1.1.1.419)
* (S)-8-Oxocitronellyl enol <=> (+)-cis,cis-Nepetalactol (R12521, EC 5.5.1.35)

[Cross-references]
* PubChem: 405226391
